Biochemical and genetic processes in malignant mesothelioma
Overview of the biochemical and genetic processes in malignant mesothelioma . Leonardo Vinícius Monteiro de Assis, et al. J Bras Pneumol. 2014 Jul-Aug;40(4):429-442. PMC4201175, F1

. Genes and proteins involved in the development of malignant mesothelioma. The p16INK4a protein activates the retinoblastoma protein (pRb) pathway, and the p14ARF protein modulates p53. The NF2 gene encodes the merlin protein, which acts as an upstream regulator of the Hippo pathway. The BAP1 gene encodes BRCA1 associated protein-1, which plays a role in DNA damage response and cell cycle control. The PTEN gene encodes the PTEN protein, which is an important negative regulator of the PI3K/Akt pathway. The p53 protein plays a key role in apoptosis control and cellular senescence.

Candidate Homo sapiens genes, from OCR of the figure and alias matching: BAP1, NF2, PTEN, TP53, MDM2
